tetraconazole
Homo sapiens, Comparative Toxicogenomics Database, MeSH C524826

Tetraconazole results in increased activity of protein:
- AHR, HIF1A (PMID 20143881)

Tetraconazole affects the activity of protein:
- CYP2C19 (PMID 23611293)

Effects on cell and tissue processes:
- tetraconazole affects androgen receptor signaling pathway, in Cell Line (PMID 39365753)
- tetraconazole affects intracellular estrogen receptor signaling pathway, in Cell Line (PMID 39365753)
